Pathway figure: Δ6-desaturase aerobic long-chain (≥ C20) polyunsaturated fatty acid synthesis pathways
Paper: Development of a Brassica napus (Canola) Crop Containing Fish Oil-Like Levels of DHA in the Seed Oil. James R. Petrie, et al. Front Plant Sci. 2020;11:727. PMC7303301, FIGURE 1

Caption: The Δ6-desaturase aerobic long-chain (≥ C20) polyunsaturated fatty acid synthesis pathways. Desaturases are denoted by ‘des’ and elongases by ‘elo’. The ω6 pathway runs in parallel with the ω3 pathway with fatty acids converted across by the action of an ω3-desaturase. Abbreviations are OA, oleic acid; LA, linoleic acid; ALA, α-linolenic acid; GLA, γ-linolenic acid; SDA, stearidonic acid; DGLA, dihomo-γ-linolenic acid; ETA, eicosatetraenoic acid; AA, arachidonic acid; EPA, eicosapentaenoic acid; DPA, docosapentaenoic acid; DHA, docosahexaenoic acid.
